Deletion of ERA in uterine epithelial cells leads to infertility, however, this receptor loss does not prevent estrogen induced epithelial cell proliferation ()
Mechanisms of uterine estrogen signaling during early pregnancy in mice: an update. I Robertshaw, et al. J Mol Endocrinol. ;56(3):R127-R138. PMC4889031, F1

Deletion of ERα in uterine epithelial cells leads to infertility, however, this receptor loss does not prevent estrogen induced epithelial cell proliferation (). In this regard, tissue recombination studies have also shown that ERα action in stromal cells mediates the estrogenic proliferation events in the epithelium via a paracrine manner (; ). In addition, Pawar et al also showed that epithelial ERα controls uterine decidualization via a paracrine mechanism through epithelial-stromal cross-talk during the early implantation (). Similarly down regulation of the progesterone receptor in the uterine epithelium is depended on stromal ERα (). The theory of interdependency between the endometrial epithelium and stroma proposes an intercellular cross talk through different signaling pathways (), which can mimic the effects of the traditional ligand-receptor pathway.

Possible Homo sapiens genes, matched automatically to the figure's text: IGF1R, MUC1, IGF1, LTF, STAT3, BMP2, EGF, EGFR, LIFR, LIF
